Curated model of A. baumannii ATCC 19606 (BioModels MODEL2406250008): ADN transport
Organism: Acinetobacter baumannii ATCC 19606 = CIP 70.34 = JCM 6841
1 reaction and 1 gene.

1. Adenosine:proton symporter
   External Adenosine [extracellular] + External H+ [extracellular] => Adenosine [cytoplasm] + H+ [cytoplasm]
   Genes: PROKKA_00205